A drug

Properties
* Formula: C19H24N2. HCl
* Exact mass: 316.1706
* Mol weight: 316.87

Efficacy
* Antidepressant, Serotonin-noradrenaline reuptake inhibitor (SNRI)

Diseases
* Depression

Targets
* SLC6A4 (HTT)
* SLC6A2 (NAT1)

Pathways of the targets
* Synaptic vesicle cycle (hsa04721)
* Serotonergic synapse (hsa04726)

Metabolism
* Enzyme: CYP2D6; CYP1A2, CYP3A4, CYP2C19

Class
* Neuropsychiatric agent
* DG01730  Non-selective monoamine reuptake inhibitor
* DG01728  Tricyclic antidepressant
* Metabolizing enzyme substrate
* DG01892  CYP1A2 substrate
* DG01639  CYP2C19 substrate
* DG01644  CYP2D6 substrate
* DG01633  CYP3A/CYP3A4 substrate
* DG02913  CYP3A4 substrate

This drug is Imipramine hydrochloride (JP18/USP).
KEGG drug D00815
Also called: Tofranil (TN)

Products
* IMIPRAMINE HYDROCHLORIDE (A-S Medication Solutions), IMIPRAMINE HYDROCHLORIDE (Advanced Rx Pharmacy of Tennessee), IMIPRAMINE HYDROCHLORIDE (Advanced Rx Pharmacy of Tennessee), IMIPRAMINE HYDROCHLORIDE (Bryant Ranch Prepack), IMIPRAMINE HYDROCHLORIDE (Bryant Ranch Prepack), IMIPRAMINE HYDROCHLORIDE (Golden State Medical Supply), IMIPRAMINE HYDROCHLORIDE (Key Therapeutics), IMIPRAMINE HYDROCHLORIDE (Leading Pharma), IMIPRAMINE HYDROCHLORIDE (Lupin Pharmaceuticals), IMIPRAMINE HYDROCHLORIDE (NuCare Pharmaceuticals), IMIPRAMINE HYDROCHLORIDE (Oxford Pharmaceuticals), IMIPRAMINE HYDROCHLORIDE (PD-Rx Pharmaceuticals), IMIPRAMINE HYDROCHLORIDE (Par Pharmaceutical), IMIPRAMINE HYDROCHLORIDE (Proficient Rx LP), IMIPRAMINE HYDROCHLORIDE (Quality Care Products), IMIPRAMINE HYDROCHLORIDE (REMEDYREPACK), IMIPRAMINE HYDROCHLORIDE (REMEDYREPACK), IMIPRAMINE HYDROCHLORIDE (REMEDYREPACK), IMIPRAMINE HYDROCHLORIDE (REMEDYREPACK), IMIPRAMINE HYDROCHLORIDE (Strides Pharma Science Limited)

Classification
* Anatomical Therapeutic Chemical (ATC) classification > N NERVOUS SYSTEM > N06 PSYCHOANALEPTICS > N06A ANTIDEPRESSANTS > N06AA Non-selective monoamine reuptake inhibitors > N06AA02 Imipramine
* USP drug classification > Antidepressants > Tricyclics > Imipramine
* Therapeutic category of drugs in Japan > 1  Agents affecting nervous system and sensory organs > 11  Agents affecting central nervous system > 117  Psychotropics > 1174  Imipramines
* Drug groups > Neuropsychiatric agent > DG01730  Non-selective monoamine reuptake inhibitor > DG00928  Imipramine
* Drug groups > Neuropsychiatric agent > DG01728  Tricyclic antidepressant > DG00928  Imipramine
* Drug groups > Metabolizing enzyme substrate > DG01892  CYP1A2 substrate > DG00928  Imipramine
* Drug groups > Metabolizing enzyme substrate > DG01639  CYP2C19 substrate > DG00928  Imipramine
* Drug groups > Metabolizing enzyme substrate > DG01644  CYP2D6 substrate > DG00928  Imipramine
* Drug groups > Metabolizing enzyme substrate > DG01633  CYP3A/CYP3A4 substrate > DG02913  CYP3A4 substrate > DG00928  Imipramine
* Drug classes > Neuropsychiatric agent > DG01730  Non-selective monoamine reuptake inhibitor
* Target-based classification of drugs > Transporters > Solute carrier family > SLC6 > SLC6A2 (NAT1)
* Target-based classification of drugs > Transporters > Solute carrier family > SLC6 > SLC6A4 (HTT)
* Drugs listed in the Japanese Pharmacopoeia > Chemicals
* Drug metabolizing enzymes and transporters [br08309.html] > Drug metabolizing enzymes
* Pharmacogenomic biomarkers [br08341.html] > Polymorphisms and mutations affecting drug response

Comment
* Active form of prodrug: Desipramine
* Same as: C07982
* Therapeutic category: 1174
* ATC code: N06AA02
* Chemical structure group: DG00928
* Product (DG00928): D00815<JP/US> D08071<US>

Cross-references
* CAS: 113-52-0
* PubChem: 7847880
* ChEBI: 5882
* LigandBox: D00815
* NIKKAJI: J243.988C
